Curated chemical-gene interactions, Comparative Toxicogenomics Database (part 1 of 3)
Organism: Rattus norvegicus

The compound results in increased expression of mRNA:
- Abcb4, Acat1, Acat2, Acot2, Acsl3, Actc1, Adcy10, Aifm2, Aimp2, Akr1c14, Alas1, Aldh1l1, Ank3, Apex1, Ar, Arhgap28, Arhgef7, Atp5if1, Atp5po, Atp6v1b2, Azin1, B4galnt1, Btg2, C1qb, Calm1, Calr, Cblif, Cbs, Ccnb1, Cd74, Cdk1, Cebpb, Chchd6, Chkb, Cidea, Cltb, Col1a1, Coq3, Cpt1a, Creg1, Crot, Ctsd, Ctsl, Cyb5a, Cyb5r3, Cyp17a1, Cyp2c11, Cyp3a9, Cyp4a8, Cyp51, Dact2, Ddc, Ddx21, Dgkg, Dhcr7, Dlat, Dlgap4, Ebp, Ech1, Efna1, Egfl7, Eif2b3, Eif2b5, Enpp2, Epb41, Epcam, Ercc8, Erp29, Fabp2, Fabp3, Fabp6, Fdft1, Fdps, Fgf1, Fkbp11, Gaa, Gadd45a, Gch1, Gclm, Gda, Gpd2, Gprc5c, Grk5, Grm5, Gsta4, Gstm5, Gtf2b, Gtf2ird1, Hes1, Hfe, Hmga2, Hmgb2, Hmgcs1, Hpd, Hsd11b1, Hsd17b7, Hspa13, Hspd1, Hspe1, Idh2, Idi1, Ifrd1, Igfbp1, Igfbp2, Il13, Inhbe, Insig1, Glyatl2, Klf10, Klf9, Kyat1, Lamp1, Ldhd, Lgals3, Limk2, Lipa, Lmnb1, Lrrc59, Lss, Lxn, Mafb, Map1lc3b, Mapkapk2, Mcf2l, Mcm6, Mdh1, Meox2, Mgst2, Mif, Msmo1, Mthfd1, Mvd, Myc, Myo1g, Nme1, Nmt1, Nop58, Nsfl1c, Nudt4, Odc1, Or1f20, Orm1, Parp1, Pck1, Pde5a, Pdgfb, Pdia6, Pdk4, Pdp2, Pebp1 (PMID 19162173)
- Pelo, Pex11a, Pfkfb1, Pgam1, Pgk1, Phb1, Pla2g2a, Plaa, Plin2, Pnoc, Pnpo, Pnrc1, Polg2, Prdx3, Prdx6, Prim1, Prmt1, Prmt7, Prps1, Psma1, Psma2, Psma3, Psma4, Psma5, Psma7, Psmb1, Psmb2, Psmb3, Psmb4, Psmb5, Psmb6, Psmc1, Psmc2, Psmc3, Psmc4, Psmc5, Psmd1, Psmd11, Psmd13, Psmd4, Ptpn21, Pvr, Rapgef4, Rbm25, Rhob, Scd2, Scfd1, Scly, Scnn1a, Scnn1b, Sdc4, Serp1, Sik2, Slc25a20, Slc25a51, Slc35b1, Slc3a2, Spam1, Sqle, Ssr3, Sult1e1, Tbce, Tcp11l2, Tent4a, Tex261, Tfrc, Timm10b, Timm17a, Timp1, Tjp1, Tmem69, Tns1, Top2a, Tpm2, Tpst2, Trib3, Tuba1b, Tuba1c, Tuba4a, Tubb4b, Txnip, Ubald1, Ube2b, Ubqln1, Ugt1a5, Ugt2b15, Uncx, Utrn, Vav2, Vcp, Vmp1, Vps26a, Ywhaq, Zmat3 (PMID 19162173)
- Abce1, Actr2, Adcy4, Ado, Adpgk, Ap2s1, Arfrp1, Arpc2, Atf3, Atp2a2, Btd, C1qtnf5, Capza2, Cfap45, Cct8, Cdc42, Cdk2ap1, Chid1, Ckap4, Cnn2, Commd10, Commd2, Commd3, Copa, Copb2, Copg1, Creld2, Crlf2, Cry1, Csrnp1, Dnajb11, Dusp6, Dynll1, Elavl1, Entpd3, Eral1, Fam91a1, Fbxo42, Fen1, Foxk2, Gars1, Gbp2, Ggcx, Glg1, Gmppa, Gmppb, Gramd1b, Jpt2, Hprt1, Hras, Hsp90b1, Igf2bp2, Itgb1, Itpripl2, Kdelr3, Krcc1, Krtcap2, Lama4, Lamb1, Lgals1, Lypla2, Mad1l1, Marcksl1, Mid1ip1, Mrps27, Myl12a, Nid2, Nifk, Nip7, Nkain1, Nop58, Nsf, Nup133, Ost4, Oxsr1, Pafah1b2, Pctp, Pdia4, Pdlim7, Pemt, Pfn2, Pgm3, Phpt1, Pnp, Pole3, Plpp1, Ppargc1a, Ppp1r35, Psma6, Rab17, Rab8a, Rpa2, Rpn1, Rrbp1, Sat1, Scamp2, Sdf4, Sec23a, Sec61g, Sel1l, Serpinh1, Sh3bgrl3, Skap2, Slc35f6, Slc5a8, Snrpd1, Spink8, Ssr2, Stac, Stard3nl, Stk40, Stt3b, Sumo2, Taf2, Tars1, Tbcb, Tcn2, Tfcp2l1, Tgfb1, Timmdc1, Tmem40, Tnfrsf12a, Cnot12, Tor4a, Trappc6b, Tspan9, Uqcc5, Uso1, Vasp, Vps33b, Vwa1, Xrcc5, Zdhhc2, Zmat2 (PMID 30047161)
- Abcb6, Actg1, Aldh3a2, Alg3, Apoc2, B2m, Capzb, Cd81, Cdk2ap2, Ctnna1, Cyp2c7, Cyp4b1, mt-Cytb, Dpp8, Eci1, Fetub, Fga, Fgb, Gamt, Gnas, Gnmt, Gpld1, Gstm2, Hadha, C5, Igf1, Mrpl13, Nab1, Nrbf2, Pik3r1, Pomp, Rpsa, Smarca4, Snd1, Spon1, Tf, Timm23, Ttr, Ugt2b15, Upb1, Vdac2, Znfx1 (PMID 12082028)
- Adam1a, Aldh1a7, Asf1b, Bmp2, Cacna1d, Capn3, Cd36, Cspp1, Cyp2b15, Dync1li2, Flt1, Ighg1, Itgam, Kitlg, Klra5, Mmp8, Neurod1, Nsg1, Nxph3, Polr1b, Prl3d1, Qpct, Rab4b, Scgb1d2, Scn1a, Tcf3, Ugt8 (PMID 12832660)
- Abcb1a, Akt1, Akt2, Bcar1, Capn1, Crk, Csnk1d, Csnk2a1, Ddr1, Mapk3, Nfkb2, Pik3r2, Pik3r3, Ppp2r1a, Slc5a5, Tgfbr2, Tpo, Wnt11, Wnt4 (PMID 22037397)
- Apaf1, Arnt, Atox1, Bcl2, Creb1, Cyp1b1, Cyp2a2, Cyp2c11, Cyp2e1, Gstp1, Hif1a, Nr1h3, Ppara, Rxra, Sod1, Tank, Tnf, Tp53, Xdh (PMID 23273579)
- Aldh1a1, Enpep, Hmox1, Hsp90aa1, Me1, Nqo1, Pgrmc1, St13, Tkt, Txnrd1, Ugdh, Ugt1a1, UGT1A6 (PMID 17381134)
- Cyp4a3, Fmo6, Gsr, Gstk1, Mapk1, Ptprd, Ugt1a2, UGT1A7, Ugt2b (PMID 16940010)
- Abcc2, Apoa1, Apoa4, Cyp1a1, Ephx1, Gsta3, Gstm1 (PMID 11328961)
- Dio1, Nr1i3, Slco1a1, Sult1a1, Ugt1a3, Ugt1a8, Ugt1a9 (PMID 19631232)
- ALDH1A4, Gstt3, Rcan2, Reep5, Slc39a4, Smim1 (PMID 28520973)
- Mir182, Mir200a, Mir200b, Mir429, Mir96 (PMID 22584684)
- Ahr, Akr7a3, Ces2, Stmn1 (PMID 12011481)
- Cyp2a1, CYP2C37, Cyp2d2, Cyp2f4 (PMID 15596064)
- Cyp2b1, Cyp2b2, Cyp3a23-3a1, Ugt2b1 (PMID 10036216)
- Cyp2c6, Dad1, Prdx1, Slc22a1 (PMID 16510358)
- Cyp2b21, Grin2c, Lpl (PMID 22008526)
- Mdm2, Mki67, Pcna (PMID 25145657)
- Adh4, Ces2c (PMID 25182419)
- Alb, Clu (PMID 9512930)
- Cyp2d1, Cyp3a2 (PMID 19118567)
- Gadd45b, Lepr (PMID 22008536)
- Gpx2, Gstm3 (PMID 24418717)
- Gsta1, Gsta2 (PMID 10762607)
- Gstm4, Nox4 (PMID 19695238)
- Gstp1, Ptp4a1 (PMID 12807726)
- Mir494, Mir93 (PMID 24157574)
- Abcc3 (PMID 11752103)
- Acox1 (PMID 31465819)
- App (PMID 15093671)
- Casp3 (PMID 19815060)
- Cat (PMID 9806150)
- Cryl1 (PMID 19768707)
- Cyp1a2 (PMID 20226384)
- Cyp2a3 (PMID 22934830)
- CYP2B10 (PMID 24449422)
- Cyp3a18 (PMID 19850644)
- Cyp3a2 (PMID 11181506)
- Dnmt1 (PMID 25247799)
- Fos (PMID 10096431)
- Ggt1 (PMID 2563599)
- Gstt1 (PMID 10413528)
- Igf2r (PMID 8055622)
- Lifr (PMID 22467018)
- Nr1i2 (PMID 23770461)
- Por (PMID 15089088)
- Pparg (PMID 24090815)
- Ppil3 (PMID 21318169)
- Ptgs2 (PMID 10426785)
- Slc10a1 (PMID 39909212)
- Slc13a5 (PMID 26303333)
- Slco1a4 (PMID 11451172)
- Ugt2b15 (PMID 7574722)
- UGT2B17 (PMID 8263600)

The compound results in decreased expression of mRNA:
- A2m, Abcc8, Acadm, Acsl1, Actg1, Adora3, Agxt, Ahcy, Ak4, Amacr, Anpep, Apoa4, Apobec1, Apoc3, Asl, Atp1b1, Avpr1a, Bin1, C4bpb, Camk2g, Ca3, Ccdc117, Ccnd1, Cd63, Cd81, Cdh2, Cdo1, Cela2a, Chdh, Cited2, Cldn3, Cnn3, Col9a1, Cpt1b, Crip2, Csad, Ctdsp1, Cxcl14, Cyb5b, Cyp1a1, Cyp27a1, Cyp2c23, Cyp2j3, Cyp7a1, Dapk3, Dbp, Ddah1, Decr1, Dhx16, Dnaja1, Dnajb1, Dynll1, Ece1, Egfr, Errfi1, Eva1a, Fmo1, Fn1, Foxa3, Gck, Gclc, Gcnt1, Gde1, Ghr, Gip, Gls2, Glul, Gm2a, Gnmt, Got1, Grm4, Gstt2, Hadha, Hadhb, Hal, Hao2, Hgf, Hpgds, Hsd17b2, Hsd3b7, Hsp90ab1, Hspa1a, Hspa1b, Hspa8, Id2, Igfbp6, Il1a, Il33, Irf1, Irf7, Lcat, Ldha, Lgals3bp, Lgals4, Map3k1, Mat1a, Mgat1, Mmp14, Mms19, Mpdz, Mt1a, Mt2, Mtarc2, Mx2, Nfe2l2, Nfib, Nfyb, Nr3c1, Nras, Ntrk3, Onecut1, P4ha1, Pawr, Pc, Pde4b, Pdk1, Pdk2, Per2, Pklr, Prkag1, Prkch, Prkd3, Prlr, Ptgis, Ptms, Rad52, Ralgps2, Rapgef3, Rnase4, RT1-Bb, RT1-Cl, Rt1-ec2, RT1-S3, Scd, Sdc1, Selenop, Serpina7, Sfpq, Sh3gl3, Slc16a1, Slc28a2, Slc2a2, Slc2a5, Slc37a4, Slc4a4, Slc6a13, Smyd5, Snap25, Sod3, Sorbs2 (PMID 19162173)
- Srebf1, Stxbp2, Sult2a6, Syt12, Tat, Thrsp, Tkfc, Tmpo, Tmsb10, Ung, Vdr, Vegfa, Vps33b, Wee1 (PMID 19162173)
- Akap7, Ankmy2, Antxr1, Appl2, Arhgef38, Arhgef9, Atn1, B3galt2, Bambi, Baz2b, Blzf1, Cacnb1, Capns2, Golm2, Cd2ap, Cdc14b, Cdx1, Chd8, Coro6, Cped1, Crebrf, Cst3, Cyp4b1, Ddx17, Dmrtc1a, Dmxl2, Dnah10, Elmod3, Eml4, Enkd1, Epn1, Eeig2, Fam117b, Fam161b, Fam8a1, Fmo2, Foxj2, Fry, Galt, Gemin8, Gga3, Grip1, Grk4, Hdac10, Herc4, Hes6, Hipk4, Hmga1, Impact, Itgb6, Kcnh1, Kidins220, Klf9, Klhdc8a, Klhdc9, Krt14, Krt15, Krt4, Lgals7, Lhx8, Lima1, Lpar2, Man2a2, Map3k12, Med12, Mettl17, Mettl9, Mical2, Morn4, Mtmr11, Mtus2, Nagpa, Ngdn, Ngfr, Nid2, Nme7, Npff, Nr1d2, Nub1, Opn4, Pax4, Pcgf1, Pcm1, Pde12, Pfdn5, Phc1, Phf11b, Phf7, Phyhip, Pigx, Pld3, Plekhh1, Pnn, Polr3gl, Ppm1k, Prp2, Rab6a, Rbbp9, Rbl2, Rerg, Rgs11, Rhbdl1, Rhobtb2, Rsrc2, Rtp3, Rwdd3, S100a1, Safb2, Samd15, Sap25, Scaper, Sec23a, Sel1l3, Sirt2, Slc1a7, Slc25a38, Slc51a, Slc6a9, Slc7a12, Slco6d1, Sp1, Sp2, Spata6, Stambp, Surf2, Syt17, Tbx6, Tceal1, Tcp11l2, Thra, Timd2, Timp2, Tmcc3, Slc9d1, Tmem163, Tmem164, Tmem229a, Tmem39b, Tmem74, Tnxa-ps1, Trpm7, Vps37d, Wfikkn1, Zc3h7b, Zfp28, Zfp280d, Zfp354a, Zfp385d, Zscan12 (PMID 30047161)
- Cd47, Cp, Ephx2, F10, G6pc1, Grn, Igf1, Mbl1, Nucleolin, Raf1, Slc22a7 (PMID 17381134)
- Bad, Chchd2, Cltc, Ehhadh, G0s2, Hprt1, Plcg2, Rb1, Senp3 (PMID 16940010)
- ABCB1, Abcg2, Cyp2c7, Cyp2d4, Esr1, Nr1i2, Ppara (PMID 20607812)
- Apex1, Cdkn1a, Cyp4a2, Ogg1, Sult1d1, Sult2a2, Ugt1a1 (PMID 24090815)
- Atf5, Casd1, Ciapin1, Nrdc, Oat, Spetex2g, Zdhhc23 (PMID 28520973)
- Dnmt3b, Mbd1, Mecp2, Mir125a, Mir155, Mir199a2, Mir221 (PMID 28495587)
- Acox2, Comt, Hspb1, Lipc, Pck1, Slc10a1 (PMID 16510358)
- Bax, Casp9, Cox4i1, Fmo3, Gpx1, Src (PMID 23273579)
- Ccna2, Ccnb1, Cdkn3, Gadd45a, Gadd45g (PMID 22008536)
- Acot3, Cpt2, Pdk4, Slc25a20 (PMID 27225895)
- Cyp1a2, Cyp2a2, Cyp2b3, Sult2a1 (PMID 11328961)
- Abcc5, Abcc6 (PMID 16260000)
- Acaa2, Eci1 (PMID 12011481)
- Ar, Cd36 (PMID 22467018)
- Cyp2e1, Cyp4a3 (PMID 15596064)
- Cyp4a1, Rgn (PMID 12883083)
- Glrx2, Gulo (PMID 19768707)
- Mir195, Mir99a (PMID 24157574)
- Nampt, Rprm (PMID 22584684)
- Sod1, Sod2 (PMID 9806150)
- Dio3 (PMID 19631232)
- Gsta2 (PMID 10476907)
- Il1b (PMID 25051504)
- Mir122 (PMID 27427493)
- Psmb9 (PMID 21318169)
- Sult1a1 (PMID 9566755)
- Tp53 (PMID 25247799)
- Tsc22d1 (PMID 15089088)

The compound results in increased expression of protein:
- Ces1d, Cyp2c11, Cyp2c12, Ephx1, Gpx1, Gsta1, Gsta3, Gsta5, Por, Ugdh, Ugt2b15 (PMID 24090815)
- Cxcl2, Il1a, Il1b, Tnfsf11, Vegfa (PMID 25051504)
- Abcc1, Nr1i2, Nr1i3 (PMID 18473823)
- Cyp2b1, Cyp2b2, Cyp3a23-3a1 (PMID 10036216)
- Ugt1a1, UGT1A6, Ugt2b1 (PMID 17967931)
- Bax, Bcl2 (PMID 17456340)
- Cpt1a, Cyp2c13 (PMID 25786523)
- Cyp1a1, Cyp2e1 (PMID 18798224)
- Cyp2c6, Cyp3a2 (PMID 10506011)
- Gsta4, Gstm3 (PMID 9794803)
- Gstm1, Gstm2 (PMID 8242872)
- Igf2r, Tgfb1 (PMID 8055622)
- ABCB1 (PMID 15569486)
- Abcc2 (PMID 15908472)
- Abcc3 (PMID 12920174)
- Ahr (PMID 17505019)
- Cyp1b1 (PMID 19788401)
- Cyp4a1 (PMID 9152597)
- Dnmt1 (PMID 25247799)
- Fos (PMID 10096431)
- Gsr (PMID 1723229)
- Gstt1 (PMID 10413528)
- Hgf (PMID 1370768)
- Ptgs2 (PMID 10426785)
- Serpinc1 (PMID 19952496)
- Slco1a4 (PMID 11451172)
- Tshb (PMID 22037397)

The compound affects the expression of mRNA:
- Chordc1, Crem, Cyp4a1, Dusp1, Dusp6, Eci1, Fabp5, Fkbp4, Fst, G6pc1, Gbp2, Gstt1, H1f0, Hsp90aa1, Hsp90ab1, Hspb1, Hsph1, Igf1, Mtmr7, Nfkbia, Nupr1, Oat, Ppil3, Sds, Slc25a30, Stip1, Tuba1a, Zfp354a (PMID 19162173)
- Calr, Pgk1, Rxra, Tf, Ugt2b35 (PMID 16510358)
- Cyp2b2, Gpx2, Gstm3 (PMID 23665940)
- Cyp4a3, Gsta2 (PMID 16940010)
- Akr1a1 (PMID 19768707)
- Cpt1b (PMID 12011481)
- Cyp1a1 (PMID 24025784)
- Nefh (PMID 22954530)

The compound results in increased activity of protein:
- Cyp2c11, Cyp2c13, Cyp2c6 (PMID 16781091)
- Cyp1a1, Cyp2b2 (PMID 15093247)
- Cyp2b1 (PMID 12458634)
- Cyp2e1 (PMID 15490126)
- Cyp3a23-3a1 (PMID 19118567)
- Gsr (PMID 10817630)
- Kyat1 (PMID 16765940)
- Nfkb1 (PMID 10200566)
- Nnmt (PMID 18442974)
- Nqo1 (PMID 4005852)
- Nr1i3 (PMID 24449422)
- Por (PMID 19788401)
- UGT2B17 (PMID 8263600)

The compound affects the expression of protein:
- Ccl2, Ccl5, Cxcl1, Cxcl10, Il10, Il6, Lep, Tnf (PMID 25051504)
- Apoa1, Apoe, C3 (PMID 16099942)
- Cyp2b2 (PMID 18796496)

The compound results in decreased expression of protein:
- Cyp1a2, Cyp2c11, Cyp2e1 (PMID 30842367)
- Zeb1, Zeb2 (PMID 24157574)
- Dcx (PMID 19437554)
- Dnmt1 (PMID 28495587)
- Slc19a1 (PMID 21737571)
- Slco1a1 (PMID 15908472)
- Tp53 (PMID 25247799)

The compound results in decreased activity of protein:
- F7, F9 (PMID 19952496)
- Casp3 (PMID 10200566)
- Cat (PMID 10817630)
- Pck1 (PMID 8665939)
- Slc19a1 (PMID 17482559)
- Tgfb1 (PMID 11238185)

The compound results in increased expression of:
- Cyp2b1 (PMID 1444806)
- Cyp2b2 (PMID 15744758)

The compound affects the activity of protein:
- F2, F3 (PMID 19952496)

The compound results in increased stability of mRNA:
- Gsta1, Gsta2 (PMID 10762607)

The compound results in decreased expression of:
- Cyp3a2 (PMID 15975961)

The compound results in decreased susceptibility to protein:
- Fgf1 (PMID 1715812)

The compound results in decreased methylation of promoter:
- Myc (PMID 30141584)

The compound affects the localization of protein:
- Nr1i3 (PMID 22815988)

Interactions in context:
- [Diethylnitrosamine co-treated with the compound] results in increased expression of A2M mRNA (PMID 25374375)
- [Diethylnitrosamine co-treated with the compound] results in increased expression of A2M protein (PMID 20935162)
- [Diethylnitrosamine co-treated with the compound] results in increased methylation of A2M promoter (PMID 25374375)
- ABCB1 protein results in increased export of the compound (PMID 18063342)
- Amino Acids, Peptides, and Proteins inhibits the reaction [the compound results in increased expression of ABCB1 protein] (PMID 18473823)
- the compound results in increased expression of and results in increased activity of ABCB1A protein (PMID 18440557)
- KN 62 inhibits the reaction [the compound results in increased expression of ABCC1 protein] (PMID 18473823)
- Tetradecanoylphorbol Acetate inhibits the reaction [the compound results in increased expression of ABCC1 protein] (PMID 18473823)
- KN 62 inhibits the reaction [the compound results in increased expression of ABCC2 protein] (PMID 18473823)
- Tetradecanoylphorbol Acetate inhibits the reaction [the compound results in increased expression of ABCC2 protein] (PMID 18473823)
- [the compound results in increased expression of ABCC3 protein] which affects the export of Acetaminophen metabolite (PMID 12920174)
- [Diethylnitrosamine co-treated with the compound] results in increased expression of ABCE1 mRNA (PMID 25374375)
- [Diethylnitrosamine co-treated with the compound] results in increased methylation of ABCE1 promoter (PMID 25374375)
- the compound inhibits the reaction [Methyl Parathion results in decreased activity of ACHE protein] (PMID 11684353)
- [Diethylnitrosamine co-treated with the compound] results in increased expression of AFP protein (PMID 28414157)
- myrrh resin analog inhibits the reaction [[Diethylnitrosamine co-treated with the compound] results in increased expression of AFP protein] (PMID 28414157)
- [the compound co-treated with Diethylnitrosamine] results in increased expression of AFP protein (PMID 35113675)
- piperlongumine inhibits the reaction [[the compound co-treated with Diethylnitrosamine] results in increased expression of AFP protein] (PMID 35113675)
- Plant Extracts inhibits the reaction [[Diethylnitrosamine co-treated with the compound] results in increased expression of AFP protein] (PMID 28414157)
- [Diethylnitrosamine co-treated with the compound] results in increased expression of AHR protein (PMID 20935162)
- Ketoconazole inhibits the reaction [the compound results in increased expression of AHR mRNA] (PMID 17505019)
- Ketoconazole inhibits the reaction [the compound results in increased expression of AHR protein] (PMID 17505019)
- the compound promotes the reaction [Benzo(a)pyrene results in increased expression of AHR mRNA] (PMID 25489928)
- Carbon Monoxide inhibits the reaction [[the compound co-treated with bromobenzene] results in decreased activity of ALAD protein] (PMID 6740708)
- the compound affects the reaction [Trichloroethylene results in decreased activity of ALAD protein] (PMID 6710543)
- [the compound co-treated with bromobenzene] results in decreased activity of ALAD protein (PMID 6740708)
- [the compound co-treated with Diethylnitrosamine] results in decreased expression of ALB protein (PMID 35113675)
- piperlongumine inhibits the reaction [[the compound co-treated with Diethylnitrosamine] results in decreased expression of ALB protein] (PMID 35113675)
- [Diethylnitrosamine co-treated with the compound] results in increased expression of ANXA1 protein (PMID 20935162)
- [Diethylnitrosamine co-treated with the compound] results in increased expression of ANXA5 protein (PMID 20935162)
- [3,4,5,4'-tetramethoxystilbene co-treated with Diethylnitrosamine co-treated with the compound] affects the expression of APAF1 mRNA (PMID 27048571)
- [the compound co-treated with Diethylnitrosamine] results in increased expression of APOA1 protein (PMID 20935162)
- the compound inhibits the reaction [Dietary Fats results in increased expression of APOB mRNA] (PMID 36657701)
- [the compound co-treated with Diethylnitrosamine] results in increased expression of APOE protein (PMID 20935162)
- [the compound co-treated with Diethylnitrosamine] results in decreased expression of ASS1 protein (PMID 20935162)
- the compound inhibits the reaction [Dietary Fats results in increased expression of ATG3 mRNA] (PMID 36657701)
- the compound inhibits the reaction [Dietary Fats results in increased expression of ATG5 mRNA] (PMID 36657701)
- the compound inhibits the reaction [Dietary Fats results in increased expression of ATG7 mRNA] (PMID 36657701)
- [Diethylnitrosamine co-treated with the compound] results in increased expression of ATP5IF1 mRNA (PMID 25374375)
- [Diethylnitrosamine co-treated with the compound] results in increased methylation of ATP5IF1 promoter (PMID 25374375)
- [Diethylnitrosamine co-treated with the compound] results in decreased expression of AZGP1 mRNA (PMID 25374375)
- [Diethylnitrosamine co-treated with the compound] results in increased methylation of AZGP1 promoter (PMID 25374375)
- [3,4,5,4'-tetramethoxystilbene co-treated with Diethylnitrosamine co-treated with the compound] affects the expression of BAD mRNA (PMID 27048571)
- 3,4,5,4'-tetramethoxystilbene inhibits the reaction [[Diethylnitrosamine co-treated with the compound] results in decreased expression of BAK1 mRNA] (PMID 27048571)
- [Diethylnitrosamine co-treated with the compound] results in decreased expression of BAK1 mRNA (PMID 27048571)
- [Diethylnitrosamine co-treated with the compound] results in decreased expression of BCL2L1 protein (PMID 11749691)
- [3,4,5,4'-tetramethoxystilbene co-treated with Diethylnitrosamine co-treated with the compound] results in decreased expression of BIRC3 mRNA (PMID 27048571)
- the compound inhibits the reaction [Kainic Acid results in increased expression of C1QB mRNA] (PMID 7870303)
- CACNA1I protein affects the susceptibility to the compound (PMID 15644869)
- [Diethylnitrosamine co-treated with the compound] results in decreased expression of CADPS mRNA (PMID 25374375)
- [Diethylnitrosamine co-treated with the compound] results in increased methylation of CADPS promoter (PMID 25374375)
- [3,4,5,4'-tetramethoxystilbene co-treated with Diethylnitrosamine co-treated with the compound] affects the expression of CASP12 mRNA (PMID 27048571)
- the compound inhibits the reaction [TGFB1 protein results in increased activity of CASP3 protein] (PMID 10200566)
- 3,4,5,4'-tetramethoxystilbene affects the reaction [[Diethylnitrosamine co-treated with the compound] results in increased expression of CASP4 mRNA] (PMID 27048571)
- [Diethylnitrosamine co-treated with the compound] results in increased expression of CASP4 mRNA (PMID 27048571)
- [3,4,5,4'-tetramethoxystilbene co-treated with Diethylnitrosamine co-treated with the compound] affects the expression of CASP8 mRNA (PMID 27048571)
- [3,4,5,4'-tetramethoxystilbene co-treated with Diethylnitrosamine co-treated with the compound] affects the expression of CASP9 mRNA (PMID 27048571)
- [3,4,5,4'-tetramethoxystilbene co-treated with Diethylnitrosamine co-treated with the compound] affects the expression of CAT mRNA (PMID 27048571)
- [Diethylnitrosamine co-treated with the compound] results in decreased activity of CAT protein (PMID 16188247, 27048571)
- [the compound co-treated with Diethylnitrosamine] results in decreased expression of CAT protein (PMID 20935162)
- [the compound co-treated with Hexachlorocyclohexane] results in decreased activity of CAT protein (PMID 10817630)
- Plant Extracts inhibits the reaction [[Diethylnitrosamine co-treated with the compound] results in decreased activity of CAT protein] (PMID 16188247)
- [Diethylnitrosamine co-treated with the compound] results in increased expression of CCND1 mRNA (PMID 25374375)
- [Diethylnitrosamine co-treated with the compound] results in increased methylation of CCND1 promoter (PMID 25374375)
- the compound promotes the reaction [Diethylnitrosamine results in increased expression of CCND1 protein] (PMID 10906429)
- the compound promotes the reaction [Diethylnitrosamine results in increased expression of CCNE1 protein] (PMID 10906429)
- [the compound co-treated with Diethylnitrosamine] results in increased expression of CES1E protein (PMID 20935162)
- [Diethylnitrosamine co-treated with the compound] results in decreased methylation of CHST14 promoter (PMID 25374375)
- [Diethylnitrosamine co-treated with the compound] results in increased expression of CHST14 mRNA (PMID 25374375)
- the compound inhibits the reaction [Kainic Acid results in increased expression of CLU mRNA] (PMID 7870303)
- [Diethylnitrosamine co-treated with the compound] results in increased expression of COL1A1 mRNA (PMID 25374375)
- [Diethylnitrosamine co-treated with the compound] results in increased methylation of COL1A1 promoter (PMID 25374375)
- [the compound co-treated with Diethylnitrosamine] results in increased expression of COX6C protein (PMID 20935162)
- [the compound co-treated with Diethylnitrosamine] results in decreased expression of CPS1 protein (PMID 20935162)
- [Dehydroepiandrosterone Sulfate co-treated with the compound] results in increased expression of CPT1A protein (PMID 25786523)
- the compound promotes the reaction [pirinixic acid results in increased expression of CPT1A mRNA] (PMID 19631232)
- [Diethylnitrosamine co-treated with the compound] results in increased expression of CYB5A protein (PMID 19409407)
- [the compound co-treated with Diethylnitrosamine] results in increased expression of CYB5A protein (PMID 20935162)
- Choline deficiency promotes the reaction [the compound results in increased expression of CYP1A1 protein] (PMID 18798224)
- [indole-3-carbinol co-treated with the compound] results in increased expression of CYP1A1 mRNA (PMID 24418717)
- [the compound co-treated with beta-Naphthoflavone] results in increased expression of CYP1A1 protein (PMID 30842367)
- the compound promotes the reaction [Benzo(a)pyrene results in increased expression of CYP1A1 mRNA] (PMID 25489928)
- the compound promotes the reaction [Hexachlorocyclohexane results in increased expression of and results in increased activity of CYP1A1 protein] (PMID 18486174)
- Piperonyl Butoxide affects the reaction [the compound affects the expression of CYP1A1 mRNA] (PMID 24025784)
- Choline deficiency promotes the reaction [the compound results in increased expression of CYP1A2 protein] (PMID 18798224)
- [the compound co-treated with beta-Naphthoflavone] results in increased expression of CYP1A2 protein (PMID 30842367)
- the compound promotes the reaction [Hexachlorocyclohexane results in increased expression of and results in increased activity of CYP1A2 protein] (PMID 18486174)
- 2-methyl-2H-pyrazole-3-carboxylic acid (2-methyl-4-o-tolylazophenyl)amide inhibits the reaction [[2-methyl-2H-pyrazole-3-carboxylic acid (2-methyl-4-o-tolylazophenyl)amide co-treated with the compound] results in increased expression of CYP2B1 mRNA] (PMID 25489928)
- Acetylcysteine promotes the reaction [the compound results in increased expression of CYP2B1 mRNA] (PMID 11353799, 14722249)
- Amitrole inhibits the reaction [the compound results in increased expression of CYP2B1 mRNA] (PMID 11353799, 14722249)
- Benzene inhibits the reaction [the compound results in increased expression of CYP2B1 protein] (PMID 9118895)
- Chloral Hydrate inhibits the reaction [the compound results in increased expression of CYP2B1 mRNA] (PMID 7513451)
- Chlordecone inhibits the reaction [the compound results in increased expression of CYP2B1 mRNA] (PMID 7513451)
- Choline deficiency promotes the reaction [the compound results in increased expression of CYP2B1 protein] (PMID 18798224)
- Dexamethasone inhibits the reaction [the compound results in increased expression of CYP2B1 mRNA] (PMID 23770461)
- [Diethylnitrosamine co-treated with the compound] results in increased expression of CYP2B1 protein (PMID 9744545)
- EGF protein inhibits the reaction [the compound results in increased expression of CYP2B1 mRNA] (PMID 11377398, 14722249)
- gadolinium chloride inhibits the reaction [the compound results in increased expression of CYP2B1 mRNA] (PMID 10918498)
- GH1 protein inhibits the reaction [the compound results in increased expression of CYP2B1 mRNA] (PMID 14722249)
- GW 7647 promotes the reaction [the compound results in increased expression of CYP2B1 mRNA] (PMID 19631232)
- Hydrogen Peroxide inhibits the reaction [the compound results in increased expression of CYP2B1 mRNA] (PMID 11353799)
- INS protein affects the reaction [the compound results in increased expression of CYP2B1 mRNA] (PMID 10215695)
- NR1I2 gene mutant form inhibits the reaction [the compound results in increased expression of CYP2B1 protein] (PMID 23770461)
- NR1I2 gene mutant form promotes the reaction [the compound results in increased expression of CYP2B1 mRNA] (PMID 23770461)
- NR1I3 gene mutant form inhibits the reaction [the compound results in increased expression of CYP2B1 mRNA] (PMID 23770461, 29548889)
- NR1I3 gene mutant form inhibits the reaction [the compound results in increased expression of CYP2B1 protein] (PMID 23770461)
- NR1I3 mRNA promotes the reaction [the compound results in increased expression of CYP2B1 mRNA] (PMID 28520973)
- NR1I3 protein promotes the reaction [the compound results in increased expression of CYP2B1 mRNA] (PMID 11752103)
- Okadaic Acid inhibits the reaction [the compound results in increased expression of CYP2B1 mRNA] (PMID 23770461)
- Okadaic Acid inhibits the reaction [the compound results in increased expression of CYP2B1 protein] (PMID 23770461)
- Parathion inhibits the reaction [the compound results in increased activity of CYP2B1 protein] (PMID 15690761)
- [the compound co-treated with Benzo(a)pyrene] results in increased expression of CYP2B1 mRNA (PMID 25489928)
- [the compound co-treated with Dietary Fats] results in increased expression of CYP2B1 mRNA (PMID 36657701)
- [the compound co-treated with Diethylnitrosamine] results in increased expression of CYP2B1 mRNA (PMID 21763762)
- the compound inhibits the reaction [H2AZ1 protein binds to CYP2B1 gene] (PMID 28495587)
- the compound promotes the reaction [CYP2B1 protein results in increased oxidation of Thiotepa] (PMID 2105156)
- the compound promotes the reaction [CYP2B1 protein results in increased oxidation of Toluene] (PMID 1994898)
- the compound promotes the reaction [Hexachlorocyclohexane results in increased expression of and results in increased activity of CYP2B1 protein] (PMID 18486174)
- the compound results in increased expression of and results in increased activity of CYP2B1 protein (PMID 15946133)
- [the compound results in increased expression of CYP2B1 protein] which results in increased metabolism of aniline (PMID 9010585)
- [the compound results in increased expression of CYP2B1 protein] which results in increased metabolism of chlorobenzene (PMID 9010585)
- [the compound results in increased expression of CYP2B1 protein] which results in increased metabolism of Toluene (PMID 9010585)
- pirinixic acid promotes the reaction [the compound results in increased activity of CYP2B1 protein] (PMID 18023279)
- pirinixic acid promotes the reaction [the compound results in increased expression of CYP2B1 mRNA] (PMID 19631232)
- sodium arsenite inhibits the reaction [the compound results in increased expression of CYP2B1 mRNA] (PMID 10329507)
- TNF protein inhibits the reaction [the compound results in increased expression of CYP2B1 mRNA] (PMID 10918498)
- the compound promotes the reaction [NR1I3 protein results in increased expression of CYP2B10 mRNA] (PMID 22815988)
- Chloral Hydrate inhibits the reaction [the compound results in increased expression of CYP2B2 mRNA] (PMID 7513451)
- Chlordecone inhibits the reaction [the compound results in increased expression of CYP2B2 mRNA] (PMID 7513451)
- Choline deficiency promotes the reaction [the compound results in increased expression of CYP2B2 protein] (PMID 18798224)
- NR1I3 gene mutant form inhibits the reaction [the compound results in increased expression of CYP2B2 mRNA] (PMID 29548889)
- NR1I3 protein promotes the reaction [the compound results in increased expression of CYP2B2 mRNA] (PMID 11752103)
- [Orphenadrine co-treated with the compound] affects the expression of CYP2B2 mRNA (PMID 23665940)
- [the compound co-treated with Diethylnitrosamine] results in increased expression of CYP2B2 mRNA (PMID 21763762)
- the compound promotes the reaction [CYP2B2 protein results in increased oxidation of Toluene] (PMID 1994898)
- the compound promotes the reaction [Hexachlorocyclohexane results in increased expression of and results in increased activity of CYP2B2 protein] (PMID 18486174)
- Piperonyl Butoxide affects the reaction [the compound affects the expression of CYP2B2 mRNA] (PMID 24025784)
- [Dehydroepiandrosterone Sulfate co-treated with the compound] results in increased expression of CYP2C11 protein (PMID 25786523)
- [the compound co-treated with beta-Naphthoflavone] results in decreased expression of CYP2C11 protein (PMID 30842367)
- the compound promotes the reaction [CYP2C11 protein results in increased oxidation of Toluene] (PMID 1994898)
- [Dehydroepiandrosterone Sulfate co-treated with the compound] results in increased expression of CYP2C6 protein (PMID 25786523)

Compound: Phenobarbital (MeSH D010634)
